GDP-L-galactose/GDP-D-glucose: hexose 1-phosphate guanylyltransferase
EC 2.7.7.69
Class: Transferases > Transferring phosphorus-containing groups > Nucleotidyltransferases
Systematic name: GDP-beta-L-galactose/GDP-alpha-D-glucose:hexose 1-phosphate guanylyltransferase
Also called: VTC2; VTC5; GDP-L-galactose phosphorylase

Reaction:
(1) GDP-beta-L-galactose + alpha-D-mannose 1-phosphate = beta-L-galactose 1-phosphate + GDP-alpha-D-mannose
(2) GDP-alpha-D-glucose + alpha-D-mannose 1-phosphate = alpha-D-glucose 1-phosphate + GDP-alpha-D-mannose

Reactions in KEGG:
GDP-L-galactose + D-Mannose 1-phosphate <=> beta-L-Galactose 1-phosphate + GDP-mannose (R07678)
GDP-glucose + D-Mannose 1-phosphate <=> D-Glucose 1-phosphate + GDP-mannose (R12607)

Substrates:
GDP-beta-L-galactose; alpha-D-mannose 1-phosphate; GDP-alpha-D-glucose

Products:
beta-L-galactose 1-phosphate; GDP-alpha-D-mannose; alpha-D-glucose 1-phosphate

Pathways:
Ascorbate and aldarate metabolism (map00053)
Metabolic pathways (map01100)
Biosynthesis of secondary metabolites (map01110)

Comment:
This plant enzyme catalyses the conversion of GDP-beta-L-galactose and GDP-alpha-D-glucose to beta-L-galactose 1-phosphate and alpha-D-glucose 1-phosphate, respectively. The enzyme can use inorganic phosphate as the co-substrate, but several hexose 1-phosphates, including alpha-D-mannose 1-phosphate, alpha-D-glucose 1-phosphate, and alpha-D-galactose 1-phosphate, are better guanylyl acceptors. The enzyme's activity on GDP-beta-L-galactose is crucial for the biosynthesis of L-ascorbate.

Orthologs:
GDP-L-galactose phosphorylase (VTC2_5, K14190): Arabidopsis VTC2, VTC5

History:
EC 2.7.7.69 created 2010, modified 2020

References:
Linster CL et al. Arabidopsis VTC2 Encodes a GDP-L-Galactose Phosphorylase, the Last Unknown Enzyme in the Smirnoff-Wheeler Pathway to Ascorbic Acid in Plants. J Biol Chem 282:18879-85 (2007) PMID:17462988
Dowdle J et al. Two genes in Arabidopsis thaliana encoding GDP-L-galactose phosphorylase are required for ascorbate biosynthesis and seedling viability. Plant J 52:673-89 (2007) PMID:17877701
Wolucka BA and Van Montagu M. The VTC2 cycle and the de novo biosynthesis pathways for vitamin C in plants: an opinion. Phytochemistry 68:2602-13 (2007) PMID:17950389
Laing WA et al. The missing step of the L-galactose pathway of ascorbate biosynthesis in plants, an L-galactose guanyltransferase, increases leaf ascorbate content. Proc Natl Acad Sci U S A 104:9534-9 (2007) PMID:17485667
Linster CL et al. A second GDP-L-galactose phosphorylase in arabidopsis en route to vitamin C. Covalent intermediate and substrate requirements for the conserved reaction. J Biol Chem 283:18483-92 (2008) PMID:18463094
Muller-Moule P. An expression analysis of the ascorbate biosynthesis enzyme VTC2. Plant Mol Biol 68:31-41 (2008) PMID:18516687
